Equation: beta-D-glucosyl-(1->3)-D-glucose + phosphate = alpha-D-glucose 1-phosphate + D-glucose
Left side:
- beta-D-glucosyl-(1->3)-D-glucose [laminarabiose]: CHEBI:18411; formula C12H22O11, charge 0; SMILES OC[C@H]1O[C@@H](O[C@H]2[C@H](O)[C@@H](CO)OC(O)[C@@H]2O)[C@H](O)[C@@H](O)[C@@H]1O
- phosphate [hydrogenphosphate]: CHEBI:43474; formula HO4P, charge -2; SMILES O=P([O-])([O-])O
Right side:
- alpha-D-glucose 1-phosphate [α-D-glucose 1-phosphate(2−)]: CHEBI:58601; formula C6H11O9P, charge -2; SMILES O=P([O-])([O-])O[C@H]1O[C@H](CO)[C@@H](O)[C@H](O)[C@H]1O
- D-glucose [D-glucopyranose]: CHEBI:4167; formula C6H12O6, charge 0; SMILES OC[C@H]1OC(O)[C@H](O)[C@@H](O)[C@@H]1O
Reaction SMILES (left to right): OC[C@H]1O[C@@H](O[C@H]2[C@H](O)[C@@H](CO)OC(O)[C@@H]2O)[C@H](O)[C@@H](O)[C@@H]1O.O=P([O-])([O-])O>>O=P([O-])([O-])O[C@H]1O[C@H](CO)[C@@H](O)[C@H](O)[C@H]1O.OC[C@H]1OC(O)[C@H](O)[C@@H](O)[C@@H]1O
Status: approved, chemically balanced.

Literature: PMID:5901055, PMID:6057111, PMID:22313784, PMID:22982171, PMID:29856496

Enzyme classification: EC 2.4.1.31, laminaribiose phosphorylase
Gene Ontology function: GO:0050045 laminaribiose phosphorylase activity
Cross-references: MetaCyc LAMINARIBIOSE-PHOSPHORYLASE-RXN; KEGG R00953
Rhea entry RHEA:16617.
